nkx6.2 (ZFIN:ZDB-GENE-070626-1)
Organism: Danio rerio
Type: Gene Ontology causal activity model

Annotated activities:
- nkx6-2 acts causally upstream of or within endocrine pancreas development [PMID 20122912]
- nkx6-2 acts causally upstream of or within pancreatic A cell differentiation [PMID 20122912]
- nkx6-2 acts causally upstream of or within spinal cord motor neuron differentiation [PMID 17376808]
- nkx6-2 acts causally upstream of or within type B pancreatic cell differentiation [PMID 20122912]